One subsystem of OptFlux repository model iCyc792, a genome-scale metabolic model of an organism that the file does not name: 17 reactions and 18 genes.
The model file names no subsystems; reactions are grouped by the subsystem or pathway that their identifiers have in BiGG, VMH, KEGG or MetaCyc, so a group may be only a fragment of its pathway.

- H2O + Phosphoenolpyruvate + D-Erythrose4-phosphate => H+ + Phosphate + DAHP in the cytosol. Phosphoenolpyruvate:D-erythrose-4-phosphate (EC 4.1.2.15), encoded by PCC7424_1665.
- DAHP => H+ + Phosphate + 5-Dehydroquinate in the cytosol. 2-Dehydro-3-deoxy-D-arabino-heptonate 7-phosphate phosphate-lyase (EC 4.2.3.4), encoded by PCC7424_4981 or PCC7424_2287 or PCC7424_5301.
- 5-Dehydroquinate <=> H2O + 3-Dehydroshikimate in the cytosol. 3-Dehydroquinate hydro-lyase (EC 4.2.1.10), encoded by PCC7424_3469.
- NADP + Shikimate <=> H+ + NADPH + 3-Dehydroshikimate in the cytosol. Shikimate:NADP+ 5-oxidoreductase (EC 1.1.1.25), encoded by PCC7424_0690.
- ATP + Shikimate => H+ + ADP + 3-phosphoshikimate in the cytosol. ATP:shikimate 3-phosphotransferase (EC 2.7.1.71), encoded by PCC7424_1899.
- Phosphoenolpyruvate + 3-phosphoshikimate <=> Phosphate + 5-O--1-Carboxyvinyl-3-phosphoshikimate in the cytosol. Phosphoenolpyruvate:3-phosphoshikimate (EC 2.5.1.19), encoded by PCC7424_4148.
- 5-O--1-Carboxyvinyl-3-phosphoshikimate => H+ + Phosphate + Chorismate in the cytosol. 5-O-(1-Carboxyvinyl)-3-phosphoshikimate phosphate-lyase (EC 4.2.3.5), encoded by PCC7424_2355.
- NH3 + Chorismate => H2O + Pyruvate + H+ + Anthranilate in the cytosol. Chorismate pyruvate-lyase (amino-accepting) (EC 4.1.3.27), encoded by PCC7424_4401 and PCC7424_4552.
- PRPP + Anthranilate => PPi + N-5-phosphoribosyl-anthranilate in the cytosol. N-(5-Phospho-D-ribosyl)anthranilate:pyrophosphate (EC 2.4.2.18), encoded by PCC7424_4401.
- N-5-phosphoribosyl-anthranilate <=> 1-(2-carboxyphenylamino)-1-deoxyribulose 5-phosphate in the cytosol. N-(5-Phospho-beta-D-ribosyl)anthranilate ketol-isomerase (EC 5.3.1.24), encoded by PCC7424_0363.
- H+ + 1-(2-carboxyphenylamino)-1-deoxyribulose 5-phosphate => H2O + CO2 + Indoleglycerol phosphate in the cytosol. 1-(2-Carboxyphenylamino)-1-deoxy-D-ribulose-5-phosphate (EC 4.1.1.48), encoded by PCC7424_3801.
- Indoleglycerol phosphate <=> Glyceraldehyde3-phosphate + indol in the cytosol. (1S,2R)-1-C-(indol-3-yl)glycerol 3-phosphate (EC 4.2.1.20), encoded by PCC7424_4745 and PCC7424_3797.
- L-Serine + indol => H2O + L-Tryptophan in the cytosol. L-Serine hydro-lyase (adding indoleglycerol-phosphate) (EC 4.2.1.20), encoded by PCC7424_4745 and PCC7424_3797.
- L-Glutamine + Chorismate => L-Glutamate + Pyruvate + H+ + Anthranilate in the cytosol. Chorismate pyruvate-lyase (amino-accepting) (EC 4.1.3.27), encoded by PCC7424_4401 and PCC7424_4552.
- Chorismate => Prephenate in the cytosol. Chorismate pyruvatemutase (EC 5.4.99.5), encoded by PCC7424_5344.
- H+ + Prephenate => H2O + CO2 + Phenylpyruvate in the cytosol. Prephenate hydro-lyase (decarboxylating) (EC 4.2.1.51), encoded by PCC7424_0046.
- NAD + Prephenate => NADH + CO2 + p-hydroxyphenylpyruvate in the cytosol. Prephenate:NAD+ oxidoreductase(decarboxylating) (EC 1.3.1.12), encoded by PCC7424_2019.

Genes: PCC7424_4745, PCC7424_3797, PCC7424_4401, PCC7424_4552, PCC7424_0046, PCC7424_2355, PCC7424_5344, PCC7424_2019, PCC7424_1665, PCC7424_1899, PCC7424_0690, PCC7424_4981, PCC7424_2287, PCC7424_5301, PCC7424_3469, PCC7424_4148, PCC7424_3801, PCC7424_0363

Subsystem: Phenylalanine, tyrosine and tryptophan biosynthesis